Pyrimidine catabolism in Escherichia coli ATCC 8739
Subsystem of iEC1349_Crooks, a genome-scale metabolic model of Escherichia coli ATCC 8739. It holds 4 reactions and 2 genes.
The model file names no subsystems; reactions are grouped by the subsystem or pathway that their identifiers have in BiGG, VMH, KEGG or MetaCyc, so a group may be only a fragment of its pathway.

reaction | equation | compartment | EC | gene rule | PMID
DURAD: Dihydrouracil dehydrogenase (NADP) | H+ + Nicotinamide adenine dinucleotide phosphate - reduced + Uracil → 5,6-dihydrouracil + Nicotinamide adenine dinucleotide phosphate | cytosol | 1.3.1.2 | ECOLC_RS08040 | -
DHPM1: Dihydropyrimidinase (5,6-dihydrouracil) | 5,6-dihydrouracil + H2O → N-Carbamoyl-beta-alanine + H+ | cytosol | 3.5.2.2 | ECOLC_RS04445 | -
DURAD2: Dihydrothymin dehydrogenase (NADP) | H+ + Nicotinamide adenine dinucleotide phosphate - reduced + Thymine → 5,6-Dihydrothymine + Nicotinamide adenine dinucleotide phosphate | cytosol | 1.3.1.2 | ECOLC_RS08040 | -
DHPM2: Dihydropyrimidinase (dihydrothymine) | 5,6-Dihydrothymine + H2O → 3-Ureidoisobutyrate + H+ | cytosol | 3.5.2.2 | ECOLC_RS04445 | -